MNXR103809: RE3153

Reaction: (2E,7Z,10Z,13Z,16Z)-docosapentaenoyl-CoA (MNXM1103977) + H2O (WATER) = (7Z,10Z,13Z,16Z)-(S)3-hydroxydocosatetraenoyl-CoA(4-) (MNXM173447)
Mass and charge balanced.

The same reaction in each source database:
- BiGG RE3153C (RE3153): H2O H2O + 2E,7Z,10Z,13Z,16Z-docosapentaenoyl-CoA = 3(S)-hydroxy-docosa-7,10,13,16-all-cis-tetraenoyl-CoA
- VMH RE3153C: 3(S)-hydroxy-docosa-7,10,13,16-all-cis-tetraenoyl-CoA => Water + 2E,7Z,10Z,13Z,16Z-docosapentaenoyl-CoA
- VMH RE3153R: 3(S)-hydroxy-docosa-7,10,13,16-all-cis-tetraenoyl-CoA => Water + 2E,7Z,10Z,13Z,16Z-docosapentaenoyl-CoA
